AMP biosynthesis via de novo pathway in Malassezia globosa (strain ATCC MYA-4612 / CBS 7966) (Dandruff-associated fungus)

Class: Purine metabolism

Sub-pathway: AMP from IMP
Step 1 of 2: Adenylosuccinate synthetase, gene MGL_2020, UniProt A8Q0E3, EC 6.3.4.4
  IMP + L-aspartate + GTP = N(6)-(1,2-dicarboxyethyl)-AMP + GDP + phosphate + 2 H(+) [RHEA:15753]
  Cofactors: Mg(2+)
  Location: Cytoplasm
  Evidence for the pathway: by sequence model
